iUMNK88_1353: Valine, Leucine, and Isoleucine Metabolism
Organism: Escherichia coli UMNK88
16 reactions and 14 genes.

reaction | equation | compartment | EC | gene rule | PMID
DHAD1: Dihydroxy-acid dehydratase (2,3-dihydroxy-3-methylbutanoate) | (R)-2,3-Dihydroxy-3-methylbutanoate => 3-Methyl-2-oxobutanoate + H2O | cytosol | 4.2.1.9 | ilvD [UMNK88_4581] | -
IPPS: 2-isopropylmalate synthase | 3-Methyl-2-oxobutanoate + Acetyl-CoA + H2O => 3-Carboxy-3-hydroxy-4-methylpentanoate + Coenzyme A + H+ | cytosol | 2.3.3.13 | leuA [UMNK88_73] | -
IPPMIb: 2-isopropylmalate hydratase | 2-Isopropylmaleate + H2O <=> 3-Carboxy-3-hydroxy-4-methylpentanoate | cytosol | 4.2.1.33 | leuD [UMNK88_70] and leuC [UMNK88_71] | -
VALTA: Valine transaminase | 2-Oxoglutarate + L-Valine <=> 3-Methyl-2-oxobutanoate + L-Glutamate | cytosol | 2.6.1.42, 2.6.1.6 | ilvE [UMNK88_4580] | -
VPAMTr_copy1: Valine-pyruvate aminotransferase | 3-Methyl-2-oxobutanoate + L-Alanine <=> Pyruvate + L-Valine | cytosol | 2.6.1.66 | UMNK88_4357 | -
ACHBS: 2-aceto-2-hydroxybutanoate synthase | 2-Oxobutanoate + H+ + Pyruvate => (S)-2-Aceto-2-hydroxybutanoate + CO2 | cytosol | 2.2.1.6 | (ilvN [UMNK88_4479] and ilvB [UMNK88_4480]) or (ilvI [UMNK88_76] and ilvN [UMNK88_77]) | -
KARA2: Ketol-acid reductoisomerase (2-Acetolactate) | (S)-2-Aceto-2-hydroxybutanoate + H+ + Nicotinamide adenine dinucleotide phosphate - reduced <=> (R)-2,3-Dihydroxy-3-methylpentanoate + Nicotinamide adenine dinucleotide phosphate | cytosol | 1.1.1.86 | ilvC [UMNK88_4584] | -
DHAD2: Dihydroxy-acid dehydratase (2,3-dihydroxy-3-methylpentanoate) | (R)-2,3-Dihydroxy-3-methylpentanoate => (S)-3-Methyl-2-oxopentanoate + H2O | cytosol | 4.2.1.9 | ilvD [UMNK88_4581] | -
ILETA: Isoleucine transaminase | 2-Oxoglutarate + L-Isoleucine <=> (S)-3-Methyl-2-oxopentanoate + L-Glutamate | cytosol | 2.6.1.42 | ilvE [UMNK88_4580] | -
LEUTAi: Leucine transaminase (irreversible) | 4-Methyl-2-oxopentanoate + L-Glutamate => 2-Oxoglutarate + L-Leucine | cytosol | 2.6.1.42, 2.6.1.6, 2.6.1.67 | ilvE [UMNK88_4580] or UMNK88_4910 | -
ACLS: Acetolactate synthase | H+ + 2 Pyruvate => (S)-2-Acetolactate + CO2 | cytosol | 2.2.1.6 | (ilvN [UMNK88_4479] and ilvB [UMNK88_4480]) or (ilvI [UMNK88_76] and ilvN [UMNK88_77]) | -
KARA1: Ketol-acid reductoisomerase (2,3-dihydroxy-3-methylbutanoate) | (R)-2,3-Dihydroxy-3-methylbutanoate + Nicotinamide adenine dinucleotide phosphate <=> (S)-2-Acetolactate + H+ + Nicotinamide adenine dinucleotide phosphate - reduced | cytosol | 1.1.1.86, 1.1.1.383 | ilvC [UMNK88_4584] | -
IPMD: 3-isopropylmalate dehydrogenase | 3-Carboxy-2-hydroxy-4-methylpentanoate + Nicotinamide adenine dinucleotide => 3-Carboxy-4-methyl-2-oxopentanoate + H+ + Nicotinamide adenine dinucleotide - reduced | cytosol | 1.1.1.85 | leuB [UMNK88_72] | -
OMCDC: 2-Oxo-4-methyl-3-carboxypentanoate decarboxylation | 3-Carboxy-4-methyl-2-oxopentanoate + H+ => 4-Methyl-2-oxopentanoate + CO2 | cytosol | 1.1.1.85 | none (spontaneous) | -
IPPMIa: 3-isopropylmalate dehydratase | 3-Carboxy-2-hydroxy-4-methylpentanoate <=> 2-Isopropylmaleate + H2O | cytosol | 4.2.1.33 | leuD [UMNK88_70] and leuC [UMNK88_71] | -
THRD_L: L-threonine deaminase | L-Threonine => 2-Oxobutanoate + Ammonium | cytosol | 4.3.1.19 | UMNK88_3872 or ilvA [UMNK88_4582] | -